a (2E,10S)-10-methyldodec-2-enoyl-[acp] (cpd48403) in ModelSEED biochemistry

formula C27H48N3O9PR2S, charge 0; SMILES *[NH2+][C@@H](COP(=O)([O-])OCC(C)(C)[C@@H](O)C(=O)NCCC(=O)NCCSC(=O)/C=C/CCCCCC[C@@H](C)CC)C(*)=O

Synonyms: a (2E,10S)-10-methyldodec-2-enoyl-[acyl-carrier protein]

MetaCyc 10-Methyl-Dodec-2-enoyl-ACPs

Formed in:
- NAD + a (10S)-10-methyldodecanoyl-[acp] <=> NADH + H+ + a (2E,10S)-10-methyldodec-2-enoyl-[acp] (rxn57571)
- NADP + a (10S)-10-methyldodecanoyl-[acp] <=> NADPH + H+ + a (2E,10S)-10-methyldodec-2-enoyl-[acp] (rxn57629)
- a (3R,10S)-3-hydroxy-10-methyldodecanoyl-[acp] <=> H2O + a (2E,10S)-10-methyldodec-2-enoyl-[acp] (rxn58187)